Ceacam2 (MGI:MGI:1347246)
Organism: Mus musculus
Type: Gene Ontology causal activity model

Annotated activities:
- Ceacam2 acts causally upstream of or within not homophilic cell-cell adhesion [PMID 10491101]
- Ceacam2 acts causally upstream of or within negative regulation of feeding behavior [PMID 20381490]
- Ceacam2 acts causally upstream of or within energy homeostasis [PMID 22159884]
- Ceacam2 acts causally upstream of or within negative regulation of brown fat cell proliferation [PMID 22159884]
Other statements:
- Ceacam2 (located in cell surface (part of spermatid)) [PMID 23070997]
- Ceacam2 (located in cell surface) [PMID 8207827]
- Ceacam2 (located in external side of plasma membrane) [PMID 10491101]